Type: protein
Organism: Homo sapiens

Targets:
- [this protein] up-regulates the activity of Pr3-ANCA (complex) by binding. PMID 15972951
- [this protein] up-regulates the activity of AGT by cleavage at Phe41. PMID 11747312
- [this protein] up-regulates the activity of F2R by cleavage at Ala36. PMID 10978167
- [this protein] down-regulates the activity of F2R by cleavage at Val72, Ala92, Pro48, Pro54. PMID 10978167
- [this protein] down-regulates the activity of F2RL1 by cleavage at Val61, Val48, Val55, Lys72, Val76, Thr74, Thr75, Thr57, Asp62. PMID 10978167

Regulator: PRTN3
Identifier: P24158
Protein name: Myeloblastin